# SLC32A1 mutation
KEGG variant 140679v1, Homo sapiens
Type: Loss of function
Gene: SLC32A1  vesicular inhibitory amino acid transporter

## Variations
* mutations; OmimVar: 616440

## Networks
* Neuroactive ligand signaling (nt06544)

## Diseases
* Early infantile epileptic encephalopathy (H00606)
* Generalized epilepsy with febrile seizures plus (H02564)

## References
* Heron SE et al. Association of SLC32A1 Missense Variants With Genetic Epilepsy With Febrile Seizures Plus. Neurology 96:e2251-e2260 (2021) doi:10.1212/WNL.0000000000011855
* Platzer K et al. De Novo Missense Variants in SLC32A1 Cause a Developmental and Epileptic Encephalopathy Due to Impaired GABAergic Neurotransmission. Ann Neurol 92:958-973 (2022) doi:10.1002/ana.26485
